Regulator: PYGM
Type: protein
Organism: Homo sapiens
Identifier: P11217
Protein name: Glycogen phosphorylase, muscle form

Targets:
- PYGM up-regulates the quantity of alpha-D-glucose 1-phosphate(2-) (small molecule) by chemical modification. PMID 3346228
- PYGM down-regulates the quantity of glycogen (small molecule) by chemical modification. PMID 3346228